Relations of Homo sapiens ZFP14 in Comparative Toxicogenomics Database, through Pathway Commons
Pathway Commons computed the links between genes from records about chemicals. Many just mean that two genes share a chemical or a treatment in the cited papers.

ZFP14 has its expression controlled by NOG [PMID 27188386].
ZFP14 is affected by 17beta-estradiol [PMID 31614463]; Aflatoxin B2 alpha [PMID 30157460]; N(alpha)-methyl-L-tryptophan [PMID 31054353]; benzo[a]pyrene [PMID 27901495]; bisphenol A [PMID 31601247]; bisphenol F [PMID 31601247]; cisplatin [PMID 27392435]; dorsomorphin [PMID 27188386]; entinostat [PMID 26272509, 27188386]; methotrexate [PMID 17400583]; methylisothiazolinone [PMID 31629900]; methylmercury chloride [PMID 28001369]; nickel atom [PMID 24768652]; ozone [PMID 35430440]; p-chloromercuribenzoic acid [PMID 27188386]; panobinostat [PMID 26272509, 27188386]; perfluorooctane-1-sulfonic acid [PMID 27153767]; phenylmercury acetate [PMID 26272509, 27188386]; silicon dioxide [PMID 34973136]; sunitinib [PMID 31533062]; trichostatin A [PMID 24935251, 26272509, 27188386]; valproic acid [PMID 23179753, 24383497, 25192806, 25979313, 26272509, 27188386 and 1 more].